Macimorelin acetate (USAN)
KEGG drug D10562
Also called: Macrilen (TN)

Properties
* Formula: C26H30N6O3. C2H4O2
* Exact mass: 534.2591
* Mol weight: 534.61

Efficacy
* Diagnostic (adult growth hormone deficiency (AGHD)), Growth hormone secretagogue receptor (GHSR) /ghrelin receptor agonist

Targets
* GHSR

Pathways of the targets
* cAMP signaling pathway (hsa04024)
* Neuroactive ligand-receptor interaction (hsa04080)

Classification
* Anatomical Therapeutic Chemical (ATC) classification > V VARIOUS > V04 DIAGNOSTIC AGENTS > V04C OTHER DIAGNOSTIC AGENTS > V04CD Tests for pituitary function > V04CD06 Macimorelin
* Target-based classification of drugs > G Protein-coupled receptors > Rhodopsin family > Ghrelin > GHSR
* New drug approvals in the USA [br08319.html] > New molecular entities and new therapeutic biological products
* New drug approvals in Europe [br08329.html] > European public assessment reports (EPAR) authorised medicine
* New drug approvals in the USA, Europe and Japan [br08328.html] > Approval dates by FDA, EMA and PMDA

Comment
* For the diagnosis of adult growth hormone deficiency
* ATC code: V04CD06
* Chemical structure group: DG01879
* Product (DG01879): D10562<US>

Cross-references
* CAS: 945212-59-9
* PubChem: 254741524
